# MtaR regulon

Organism: Streptococcus pyogenes M1 GAS
Source: RegPrecise 3
Regulator type: Transcription factor
Regulation mode: repressor
Size: 3 genes in 1 operons
Method: comparative genomics reconstruction; positions are relative to the first gene's start codon

Regulated operons:
- metQ-metN-metP. Site: TATAGTTTAAAACTATG at -103 (score 6). Genes: metQ (SPy0319): Methionine ABC transporter, substrate-binding protein; metN (SPy0320): Methionine ABC transporter, ATP-binding protein; metP (SPy0321): Methionine ABC transporter, permease protein.

Biological process: Methionine metabolism
Effector: Homocysteine
Regulator family: LysR
Regulator locus tag: SPy0898
Regulog: MtaR - Streptococcaceae
